2-aminoadamantane
Homo sapiens, Comparative Toxicogenomics Database, MeSH C070094

2-aminoadamantane analog results in decreased activity of protein:
- TDP1 (PMID 29248742)

Effects on cell and tissue processes:
- 2-aminoadamantane analog results in increased response to antineoplastic agent, in HCT116 Cells (PMID 29248742)
- 2-aminoadamantane analog results in increased response to antineoplastic agent, in Lung, Cell Line, Tumor (PMID 29248742)
- [2-aminoadamantane analog results in increased response to antineoplastic agent] which results in increased susceptibility to Topotecan, in HCT116 Cells (PMID 29248742)
- [2-aminoadamantane analog results in increased response to antineoplastic agent] which results in increased susceptibility to Topotecan, in Lung, Cell Line, Tumor (PMID 29248742)
